Target: ANGPTL2
Organism: Homo sapiens
Identifier: Q9UKU9
Protein name: Angiopoietin-related protein 2

Regulation collected from pathway and interaction resources:
- AR (Androgen receptor) regulates transcription of ANGPTL2 [HTRIdb; PMID 20610535]
- CREB1 (Cyclic AMP-responsive element-binding protein 1) represses transcription of ANGPTL2 [TFactS; PMID 14973073]
- FOXO1 (Forkhead box protein O1) induces transcription of ANGPTL2 [ExTRI, NTNU.Curated; PMID 21501655]
- SMAD3 (SMAD family member 3) induces transcription of ANGPTL2 [ExTRI, NTNU.Curated; PMID 23261458]
- hsa-miR-189;hsa-miR-24-1* targets the mRNA of ANGPTL2 [miRTarBase; PMID 26991540]

Intercellular roles and location: extracellular, ligand, secreted